The catecholamine biosynthetic pathway in a chromaffin or pheochromocytoma cell
PHEOCHROMOCYTOMA: A CATECHOLAMINE AND OXIDATIVE STRESS DISORDER. Karel Pacak. Endocr Regul. ;45(2):65-90. PMC3414427, F1

The catecholamine biosynthetic pathway in a chromaffin or pheochromocytoma cell. Note NE and EPI accumulated in storage vesicles are ready for immediate release into bloodstream. Abbreviations: DOPA: Dihydroxyphenylalanine; PNMT: phenylethanolamine N-methyltransferase. Adapted from Kantorovich et al. ().
